Organism: Schizosaccharomyces pombe 972h-

Components:
- cut1 (Separin, UniProt P18296)
- cut2 (Securin, UniProt P21135)

EC: 3.4.22.49
Evidence: biological system reconstruction evidence based on inference from background scientific knowledge used in manual assertion (ECO:0005547)
References: PMID 8978688, PMID 14532136, PMID 10651900, PMID 9635190

Complex: Separin-securin complex
Complex Portal accession: CPX-2573

Regulates the metaphase-to-anaphase transition during cell cycle progression, playing a role in control of the metaphase-anaphase transition and anaphase onset. Required for sister chromatid separation and also spindle elongation. At the onset of anaphase, the anaphase-promoting complex–dependent degradation of securin/cut2 allows the release of the separase/cut1 protease, which cleaves rad21 (P30776) of the nuclear mitotic cohesin complex (CPX-26544) and releases sister chromatid cohesion, leading to the separation of sister chromatids

Gene Ontology: separase-securin complex (GO:1990520); cysteine-type endopeptidase activity (GO:0004197); mitotic sister chromatid separation (GO:0051306); meiotic chromosome separation (GO:0051307)